L-dopa degradation I (mammalian) (MetaCyc pathway; reactions matched in BKMS-react)

1. 3-methoxy-4-hydroxyphenylpyruvate + NADH + H+ = 3-(3-methoxy-4-hydroxyphenyl)lactate + NAD+
   enzyme: no enzyme assigned; hydroxyphenylpyruvate reductase (EC 1.1.1.237) [Escherichia coli K-12 hcxB]
   note: natural substrates
   ids: MetaCyc RXN-10872; BRENDA BS187867
2. 3-methoxy-4-hydroxyphenylpyruvate = homovanillate
   enzyme: no enzyme assigned
   note: The complete reaction equation is not known.; natural substrates
   ids: MetaCyc RXN-10877
3. 3-methoxytyrosine + 2-oxoglutarate = 3-(3-methoxy-4-hydroxyphenyl)-2-oxopropanoate + L-glutamate
   enzyme: tyrosine transaminase (EC 2.6.1.5) [Homo sapiens TAT; Mus musculus Tat; Arabidopsis thaliana ISS1, TAT]; no enzyme assigned
   note: natural substrates
   ids: MetaCyc RXN-10871; BRENDA BS356677
4. L-Dopa + S-adenosyl-L-methionine = S-adenosyl-L-homocysteine + 3-O-methyldopa
   enzyme: catechol O-methyltransferase (EC 2.1.1.6) [Homo sapiens COMT, TOMT; Mus musculus Comt, Tomt]
   note: natural substrates
   ids: MetaCyc RXN-10870; BRENDA BS409647
Gene names in square brackets are Swiss-Prot proteins with that EC number.